NMRAL1: innate immunity interactions
Curated in InnateDB. Organism: Homo sapiens.

- IKBKE physically associates with NMRAL1 (physical association). anti tag coimmunoprecipitation, epithelial cell, embryonic kidney cell line, PMID 24763515
- NMRAL1 physically associates with OTUB1 (physical association). anti tag coimmunoprecipitation, epithelial cell, embryonic kidney cell line, PMID 24763515
- NMRAL1 physically associates with OTUB2 (physical association). anti tag coimmunoprecipitation, epithelial cell, embryonic kidney cell line, PMID 24763515
- NMRAL1 physically associates with TRAF3 (physical association). anti tag coimmunoprecipitation, epithelial cell, embryonic kidney cell line, PMID 24763515
- NMRAL1 physically associates with UCHL1 (physical association). anti tag coimmunoprecipitation, epithelial cell, embryonic kidney cell line, PMID 24763515